# suppressor of hydroxyurea sensitivity protein 2
KEGG ortholog K29178
Symbol: SHU2

Pathways
* Homologous recombination (map03440)
